ANP32A (Homo sapiens): relations recorded in PhosphoSitePlus

ANP32A has its phosphorylation controlled by CSNK2A1 [PMID 15287743, 17287340, 24275569, 27362937].